IL3

Organism: Homo sapiens
Source: NetPath (Pathway Commons 12)

Steps (the source gives no order):

Step 1: Transport
Moves between compartments (not named in the source): STAT5B
Evidence (PubMed): 11971004

Step 2: Transport
Moves between compartments (not named in the source): STAT5A
Evidence (PubMed): 9558373

Step 3: Binding
Participants: IL3RA
Evidence (PubMed): 12943658

Step 4: Binding
Participants: SHC1, INPP5D
Evidence (PubMed): 10891441, 10704825

Step 5: Binding
Participants: VCL, PXN
Evidence (PubMed): 7566975

Step 6: Binding
Participants: JAK2, TEC
Evidence (PubMed): 9178903

Step 7: Binding
Participants: RAPGEF1, CRKL
Evidence (PubMed): 9129019, 9344843

Step 8: Binding
Participants: CBL, CRKL
Evidence (PubMed): 9129019, 9344843

Step 9: Binding
Participants: SHC1, CRKL
Evidence (PubMed): 9344843

Step 10: Binding
Participants: PTPN11, CRKL
Evidence (PubMed): 9344843

Step 11: Binding
Participants: PIK3R1, TEC
Evidence (PubMed): 9178903

Step 12: Binding
Participants: BCL2L11, YWHAB
Evidence (PubMed): 16282323

Step 13: Binding
Participants: CRK, CBL
Evidence (PubMed): 9129019

Step 14: Binding
Participants: RAPGEF1, SHC1
Evidence (PubMed): 9344843

Step 15: Binding
Participants: PTPN11, INPP5D
Evidence (PubMed): 9110989

Step 16: Binding
Participants: PTPN11, SOS1
Evidence (PubMed): 9344843

Step 17: Binding
Participants: SHC1, SOS1
Evidence (PubMed): 9344843

Step 18: Binding
Participants: JAK2, IL3RA
Evidence (PubMed): 15988755

Step 19: Binding
Participants: GRB2, SOS1
Evidence (PubMed): 9344843

Step 20: Binding
Participants: JAK1, IL3RA
Evidence (PubMed): 15988755

Step 21: Binding
Participants: CSF2RB, JAK1
Evidence (PubMed): 15988755

Step 22: Binding
Participants: GAB2, PTPN6
Evidence (PubMed): 11812650

Step 23: Binding
Participants: PILRB, PTPN11
Evidence (PubMed): 11812650

Step 24: Binding
Participants: PILRB, PTPN6
Evidence (PubMed): 11812650

Step 25: Binding
Participants: GRB2:SOS1, SHC1
Where:
  GRB2:SOS1 = complex of GRB2, SOS1
Evidence (PubMed): 12955078

Step 26: Binding
Participants: GAB2, PIK3R1
Evidence (PubMed): 12955078, 9885561

Step 27: Binding
Participants: GAB2, PTPN11
Evidence (PubMed): 11812650, 9885561

Step 28: Binding
Participants: STAT5A, RXRA:RARA
Where:
  RXRA:RARA = complex of RXRA, RARA
Evidence (PubMed): 12393611

Step 29: Binding
Participants: RAF1, MAP2K1
Evidence (PubMed): 10677502

Step 30: Binding
Participants: BAX, BCL2
Evidence (PubMed): 9115213

Step 31: Binding
Participants: DNM1, PIK3R1
Evidence (PubMed): 11341978

Step 32: Binding
Participants: PIK3R1, PIK3CD
Evidence (PubMed): 9113989

Step 33: Binding
Participants: PIK3R2, PIK3CD
Evidence (PubMed): 9113989

Step 34: Binding
Participants: PIK3CD, HRAS
Evidence (PubMed): 9113989

Step 35: Binding
Participants: BAD, YWHAQ
Evidence (PubMed): 8929531

Step 36: Binding
Participants: BAD, BCL2
Evidence (PubMed): 8929531

Step 37: Binding
Participants: BAD, BCL2L1
Evidence (PubMed): 11583580, 8929531, 14967141

Step 38: Binding
Participants: SOCS3, SOCS2
Evidence (PubMed): 16199887

Step 39: Binding
Participants: GAB2, GRB2
Evidence (PubMed): 16371368, 9885561

Step 40: Binding
Participants: GAB2, SYK
Evidence (PubMed): 16371368

Step 41: Binding
Participants: CBL, HCK
Evidence (PubMed): 8995358

Step 42: Binding
Participants: PIK3R2:PIK3R1, CBL
Where:
  PIK3R2:PIK3R1 = complex of PIK3R2, PIK3R1
Evidence (PubMed): 8995358

Step 43: Binding
Participants: CBL, FYN
Evidence (PubMed): 9890970, 8995358

Step 44: Binding
Participants: CBL, GRB2
Evidence (PubMed): 8995358

Step 45: Binding
Participants: SHC1, GAB2
Evidence (PubMed): 10704825, 9885561

Step 46: Binding
Participants: SHC1, CSF2RB
Evidence (PubMed): 10891441, 10704825

Step 47: Binding
Participants: PRKCB1, CSF2RB
Evidence (PubMed): 10490850

Step 48: Binding
Participants: STAT3, SRC
Evidence (PubMed): 9582023

Step 49: Binding
Participants: CSF2RB, CISH
Evidence (PubMed): 7796808

Step 50: Binding
Participants: SHC1, GRB2
Evidence (PubMed): 16371368, 8063737

Step 51: Binding
Participants: GAB2, PPP3CA
Evidence (PubMed): 18586679

Step 52: Binding
Participants: PTPRC, DOK1
Evidence (PubMed): 19481264

Step 53: Binding
Participants: FES, CSF2RB
Evidence (PubMed): 7896837

Step 54: Binding
Participants: JAK2, CSF2RB
Evidence (PubMed): 7896837

Step 55: Binding
Participants: CSF2RB, FYN
Evidence (PubMed): 9195918

Step 56: Binding
Participants: CSF2RB, HCK
Evidence (PubMed): 9195918

Step 57: Binding
Participants: PTK2, PXN
Evidence (PubMed): 15252114

Step 58: Binding
Participants: AKT1, CREB1
Evidence (PubMed): 12519783

Step 59: Binding
Participants: STAT5B, PPP2CA
Evidence (PubMed): 11440634

Step 60: Binding
Participants: PPP2CA, STAT5A
Evidence (PubMed): 11440634

Step 61: Binding
Participants: GNB2L1 (RACK1), CSF2RB
Evidence (PubMed): 10490850

Step 62: Binding
Participants: VAV1, GRB2
Evidence (PubMed): 7651724

Step 63: Transport
Moves between compartments (not named in the source): BAD
Evidence (PubMed): 11583580

Step 64: Transport
Moves between compartments (not named in the source): SLC2A1
Evidence (PubMed): 12869574

Step 65: Transport
Moves between compartments (not named in the source): NFKB1
Evidence (PubMed): 16237950

Step 66: Binding
Participants: PTPN11, PIK3R2:PIK3R1
Evidence (PubMed): 16371368

Step 67: Binding
Participants: PTPN11, GRB2
Evidence (PubMed): 16371368, 7522233

Step 68: Binding
Participants: LYN, SYK
Evidence (PubMed): 8666899

Step 69: Binding
Participants: SYK, CSF2RB
Evidence (PubMed): 8666899

Step 70: Binding
Participants: PTPN11, CSF2RB
Evidence (PubMed): 9162089

Step 71: Binding
Participants: LYN, CSF2RB
Evidence (PubMed): 9973406

Step 72: Binding
Participants: YWHAZ, CSF2RB
Evidence (PubMed): 10477722

Step 73: Binding
Participants: TEC, VAV1
Evidence (PubMed): 7651724

Step 74: Binding
Participants: CSF2RB
Evidence (PubMed): 8666948

Step 75: Binding
Participants: CSF2RB, IL3RA
Evidence (PubMed): 8649415

Step 76: Binding
Participants: CSF2RB, IL3
Evidence (PubMed): 8649415, 9278420

Step 77: Binding
Participants: IL3RA, IL3
Evidence (PubMed): 8649415, 9278420

Step 78: Transport
Moves between compartments (not named in the source): PRKCA
Evidence (PubMed): 7836750

Step 79: Binding
Participants: PTPN6, CSF2RB
Evidence (PubMed): 8246974, 9162089

Step 80: Binding
Participants: FCER1G, CSF2RB
Evidence (PubMed): 19098920

Step 81: Binding
Participants: PPP2CA, JAK2
Evidence (PubMed): 11440634

Step 82: Binding
Participants: GAB1, PIK3R1:PTPN11
Where:
  PIK3R1:PTPN11 = complex of PIK3R1, PTPN11
Evidence (PubMed): 9632795

Step 83: Transport
Moves between compartments (not named in the source): MAPK3
Evidence (PubMed): 12935294

Step 84: Transport
Moves between compartments (not named in the source): MAPK1
Evidence (PubMed): 12935294

Step 85: Transport
Moves between compartments (not named in the source): STAT3
Evidence (PubMed): 9582023

Step 86: Phosphorylation
Reaction: STAT5B → STAT5B {phosphorylated} [cytoplasm]

Step 87: Phosphorylation
Reaction: GAB1 → GAB1 {phosphorylated}

Step 88: Phosphorylation
Reaction: MAPK3 → MAPK3 {phosphorylated}

Step 89: Phosphorylation
Reaction: BAD → BAD {phosphorylated}
Catalysed by: PAK1
Evidence (PubMed): 10611223

Step 90: Phosphorylation
Reaction: LYN → LYN {phosphorylated}

Step 91: Phosphorylation
Reaction: PTPN11 → PTPN11 {phosphorylated}

Step 92: Phosphorylation
Reaction: BCL2 → BCL2 {phosphorylated}
Catalysed by: PRKACA
Evidence (PubMed): 7929424, 9115213, 11158204

Step 93: Phosphorylation
Reaction: STAT5B → STAT5B {phosphorylated}
Catalysed by: JAK2
Evidence (PubMed): 12955078

Step 94: Phosphorylation
Reaction: BCL2 → BCL2 {O-phospho-L-serine at 70}
Catalysed by: MAPK3
Evidence (PubMed): 10677502

Step 95: Phosphorylation
Reaction: CRK → CRK {phosphorylated}

Step 96: Phosphorylation
Reaction: CSF2RB → CSF2RB {phosphorylated}

Step 97: Phosphorylation
Reaction: CSF2RB → CSF2RB {phosphorylated}
Catalysed by: LYN
Evidence (PubMed): 7896837

Step 98: Phosphorylation
Reaction: FOXO3 → FOXO3 {phosphorylated} [cytoplasm]

Step 99: Phosphorylation
Reaction: RAF1 → RAF1 {phosphorylated}

Step 100: Phosphorylation
Reaction: BAD → BAD {phosphorylated}
Catalysed by: MAPK8
Evidence (PubMed): 14967141

Step 101: Phosphorylation
Reaction: GSK3B → GSK3B {phosphorylated}

Step 102: Phosphorylation
Reaction: CBL → CBL {phosphorylated}

Step 103: Phosphorylation
Reaction: MAP2K1 → MAP2K1 {phosphorylated}

Step 104: Phosphorylation
Reaction: CBL → CBL {phosphorylated}

Step 105: Phosphorylation
Reaction: CREB1 → CREB1 {phosphorylated}

Step 106: Phosphorylation
Reaction: KCNIP3 → KCNIP3 {phosphorylated}

Step 107: Phosphorylation
Reaction: PPP2CA → PPP2CA {phosphorylated}
Catalysed by: JAK2
Evidence (PubMed): 11440634

Step 108: Phosphorylation
Reaction: VAV1 → VAV1 {phosphorylated}

Step 109: Phosphorylation
Reaction: STAT3 → STAT3 {phosphorylated}
Catalysed by: SRC
Evidence (PubMed): 9154828, 9582023

Step 110: Phosphorylation
Reaction: FYN → FYN {phosphorylated}

Step 111: Phosphorylation
Reaction: JAK1 → JAK1 {phosphorylated}

Step 112: Phosphorylation
Reaction: ATF2 → ATF2 {phosphorylated}

Step 113: Phosphorylation
Reaction: BAD → BAD {O-phospho-L-serine at 75, O-phospho-L-serine at 99}
Catalysed by: PRKACA
Evidence (PubMed): 10230394

Step 114: Phosphorylation
Reaction: PIK3CD → PIK3CD {O-phospho-L-serine at 1039}
Catalysed by: PIK3CD
Evidence (PubMed): 10064595

Step 115: Phosphorylation
Reaction: BAD → BAD {phosphorylated}

Step 116: Phosphorylation
Reaction: TYK2 → TYK2 {phosphorylated}

Step 117: Phosphorylation
Reaction: MAPK1 → MAPK1 {phosphorylated}

Step 118: Phosphorylation
Reaction: BAD → BAD {phosphorylated}
Catalysed by: RAF1
Evidence (PubMed): 8929532, 8929531

Step 119: Phosphorylation
Reaction: HCK → HCK {phosphorylated}

Step 120: Phosphorylation
Reaction: GSK3A → GSK3A {phosphorylated}

Step 121: Phosphorylation
Reaction: DOK2 → DOK2 {phosphorylated} [cytoplasm]

Step 122: Phosphorylation
Reaction: RAF1 → RAF1 {O-phospho-L-serine at 619, O-phospho-L-serine at 497}
Catalysed by: PRKACA
Evidence (PubMed): 8288587

Step 123: Phosphorylation
Reaction: BCL2 → BCL2 {O-phospho-L-serine at 70}
Catalysed by: MAPK1
Evidence (PubMed): 10677502

Step 124: Phosphorylation
Reaction: CRKL → CRKL {phosphorylated}

Step 125: Phosphorylation
Reaction: CSF2RB → CSF2RB {phosphorylated}
Catalysed by: LCK
Evidence (PubMed): 7896837

Step 126: Phosphorylation
Reaction: GATA1 → GATA1 {phosphorylated}
Catalysed by: MAPK1
Evidence (PubMed): 15967790

Step 127: Phosphorylation
Reaction: VAV1 → VAV1 {phosphorylated}
Catalysed by: TEC
Evidence (PubMed): 7651724

Step 128: Phosphorylation
Reaction: FOXO1 → FOXO1 {O-phospho-L-serine at 256}

Step 129: Phosphorylation
Reaction: BAD → BAD {phosphorylated}
Catalysed by: AKT1
Evidence (PubMed): 9381178, 9346240, 9636168

Step 130: Phosphorylation
Reaction: SHC1 → SHC1 {phosphorylated}

Step 131: Phosphorylation
Reaction: STAT5A → STAT5A {phosphorylated} [cytoplasm]

Step 132: Phosphorylation
Reaction: STAT5A → STAT5A {phosphorylated}
Catalysed by: JAK2
Evidence (PubMed): 12955078

Step 133: Phosphorylation
Reaction: FOXO3 → FOXO3 {phosphorylated} [cytoplasm]
Catalysed by: AKT1
Evidence (PubMed): 19056725

Step 134: Phosphorylation
Reaction: JAK2 → JAK2 {phosphorylated} [cytoplasm]

Step 135: Phosphorylation
Reaction: TEC → TEC {phosphorylated}

Step 136: Phosphorylation
Reaction: GATA1 → GATA1 {phosphorylated}
Catalysed by: MAPK3
Evidence (PubMed): 15967790

Step 137: Phosphorylation
Reaction: GATA2 → GATA2 {phosphorylated}
Catalysed by: MAPK1
Evidence (PubMed): 7876160

Step 138: Phosphorylation
Reaction: SRC → SRC {phosphorylated}
Catalysed by: SRC
Evidence (PubMed): 9582023

Step 139: Phosphorylation
Reaction: HSPB1 → HSPB1 {phosphorylated}

Step 140: Phosphorylation
Reaction: RB1 → RB1 {phosphorylated}

Step 141: Phosphorylation
Reaction: PXN → PXN {O4'-phospho-L-tyrosine at 118, O4'-phospho-L-tyrosine at 31}

Step 142: Phosphorylation
Reaction: GAB2 → GAB2 {phosphorylated} [cytoplasm]

Step 143: Phosphorylation
Reaction: MAPK14 → MAPK14 {phosphorylated} [cytoplasm]

Step 144: Phosphorylation
Reaction: ATF1 → ATF1 {phosphorylated}

Step 145: Phosphorylation
Reaction: AKT1 → AKT1 {O-phospho-L-serine at 473}

Participating genes (84): AKT1, ATF1, ATF2, BAD, BAX, BCL2, BCL2L1, BCL2L11, CBL, CISH, CREB1, CRK, CRKL, CSF2RB, DNM1, DOK1, DOK2, FCER1G, FES, FOXO1, FOXO3, FYN, GAB1, GAB2, GATA1, GATA2, GRB2, GSK3A, GSK3B, HCK, HRAS, HSPB1, IL3, IL3RA, INPP5D, JAK1, JAK2, KCNIP3, LCK, LYN, MAP2K1, MAPK1, MAPK14, MAPK3, MAPK8, NFKB1, PAK1, PIK3CD, PIK3R1, PIK3R2, PILRB, PPP2CA, PPP3CA, PRKACA, PRKCA, PRKCB, PTK2, PTPN11, PTPN6, PTPRC, PXN, RACK1, RAF1, RAPGEF1, RARA, RB1, RXRA, SHC1, SLC2A1, SOCS2, SOCS3, SOS1, SRC, STAT3, STAT5A, STAT5B, SYK, TEC, TYK2, VAV1, VCL, YWHAB, YWHAQ, YWHAZ